CYS4 (SGD:S000003387)
Organism: Saccharomyces cerevisiae S288C
Type: Gene Ontology causal activity model

Annotated activities:
- CYS4 has cystathionine beta-synthase activity [PMID 10509018, PMID 10766767, PMID 11948191, PMID 19264153, PMID 8366024]
- CYS4 has mRNA binding [PMID 23222640]
- CYS4 acts in traversing start control point of mitotic cell cycle [PMID 22438835]
- CYS4 acts in hydrogen sulfide biosynthetic process [PMID 19531479]
- CYS4 acts in L-cysteine biosynthetic process [PMID 10509018, PMID 8366024]
Other statements:
- CYS4 (located in cytoplasm) [PMID 11914276]
- CYS4 (located in cytoplasm) [PMID 14562095]
- CYS4 (located in cytoplasm) [PMID 23222640]
- CYS4 (located in cytoplasmic stress granule) [PMID 26777405]
- CYS4 (located in mitochondrion) [PMID 14576278]
- CYS4 (located in mitochondrion) [PMID 16823961]
- CYS4 (located in mitochondrion) [PMID 24769239]